Pathway: 7,8-dihydroneopterin triphosphate biosynthesis
Organism: Streptococcus pyogenes serotype M6 (strain ATCC BAA-946 / MGAS10394)

Class: Cofactor biosynthesis

Sub-pathway: 7,8-dihydroneopterin triphosphate from GTP
Step 1 of 1: GTP cyclohydrolase 1, gene folE (M6_Spy0819), UniProt Q5XCA9, EC 3.5.4.16
  GTP + H2O = 7,8-dihydroneopterin 3'-triphosphate + formate + H(+) [RHEA:17473]
  Evidence for the pathway: by sequence model
